LHX4: pathway-derived functional interactions
Reactome functional interaction network. Organism: Homo sapiens.

LHX4 is functionally linked, without direction, to [same complex] ISL1, LDB1.